An enzyme

Reaction:
* 2 S-adenosyl-L-methionine + 3-(aminomethyl)indole = 2 S-adenosyl-L-homocysteine + gramine (overall reaction)
* (1a) S-adenosyl-L-methionine + 3-(aminomethyl)indole = S-adenosyl-L-homocysteine + (1H-indol-3-yl)-N-methylmethanamine
* (1b) S-adenosyl-L-methionine + (1H-indol-3-yl)-N-methylmethanamine = S-adenosyl-L-homocysteine + gramine

Reactions in KEGG:
* 2 S-Adenosyl-L-methionine + 3-(Aminomethyl)indole <=> 2 S-Adenosyl-L-homocysteine + Gramine (R11697)
* S-Adenosyl-L-methionine + 3-(Aminomethyl)indole <=> S-Adenosyl-L-homocysteine + (1H-Indol-3-yl)-N-methylmethanamine (R11698)
* S-Adenosyl-L-methionine + (1H-Indol-3-yl)-N-methylmethanamine <=> S-Adenosyl-L-homocysteine + Gramine (R11699)

Substrates:
* S-adenosyl-L-methionine; 3-(aminomethyl)indole; (1H-indol-3-yl)-N-methylmethanamine

Products:
* S-adenosyl-L-homocysteine; gramine; (1H-indol-3-yl)-N-methylmethanamine

Pathways:
* Biosynthesis of various plant secondary metabolites (map00999)
* Biosynthesis of secondary metabolites (map01110)

This enzyme is 3-aminomethylindole N-methyltransferase.
EC 2.1.1.340
Class: Transferases > Transferring one-carbon groups > Methyltransferases
Systematic name: S-adenosyl-L-methionine:3-(aminomethyl)indole N-methyltransferase (gramine-forming)
Also called: NMT (gene name)

Comment:
* The enzyme, characterized from Hordeum vulgare (barley), catalyses two successive N-methylation reactions during the biosynthesis of gramine, a toxic indole alkaloid.

Orthologs:
* 3-aminomethylindole N-methyltransferase (NMT, K21937)

History:
* EC 2.1.1.340 created 2017

References:
* Leland TJ and Hanson AD. Induction of a Specific N-Methyltransferase Enzyme by Long-Term Heat Stress during Barley Leaf Growth. Plant Physiol 79:451-7 (1985) PMID:16664431
* Larsson KA et al. N-Methyltransferase involved in gramine biosynthesis in barley: cloning and characterization. Phytochemistry 67:2002-8 (2006) PMID:16930646
